1,4-dideoxy-1,4-iminoarabinitol
Oryctolagus cuniculus, Comparative Toxicogenomics Database, MeSH C058137

Interactions in context:
- 1,4-dideoxy-1,4-iminoarabinitol inhibits the reaction [[PYGM protein results in increased reduction of sodium arsenate] which results in increased chemical synthesis of arsenite] (PMID 17693424)
